Participants:
- 3-oxo-(5Z)-dodecenoyl-CoA [(Z)-3-oxododec-5-enoyl-CoA(4−)]: CHEBI:232696; formula C33H50N7O18P3S, charge -4; SMILES CCCCCC/C=C\CC(=O)CC(=O)SCCNC(=O)CCNC(=O)[C@H](O)C(C)(C)COP(=O)([O-])OP(=O)([O-])OC[C@H]1O[C@@H](n2cnc3c(N)ncnc32)[C@H](O)[C@@H]1OP(=O)([O-])[O-]
- CoA [coenzyme A(4−)]: CHEBI:57287; formula C21H32N7O16P3S, charge -4; SMILES CC(C)(COP(=O)([O-])OP(=O)([O-])OC[C@H]1O[C@@H](n2cnc3c(N)ncnc32)[C@H](O)[C@@H]1OP(=O)([O-])[O-])[C@@H](O)C(=O)NCCC(=O)NCCS
- (3Z)-decenoyl-CoA [cis-dec-3-enoyl-CoA(4−)]: CHEBI:195601; formula C31H48N7O17P3S, charge -4; SMILES CCCCCC/C=C\CC(=O)SCCNC(=O)CCNC(=O)[C@H](O)C(C)(C)COP(=O)([O-])OP(=O)([O-])OC[C@H]1O[C@@H](n2cnc3c(N)ncnc32)[C@H](O)[C@@H]1OP(=O)([O-])[O-]
- acetyl-CoA [acetyl-CoA(4−)]: CHEBI:57288; formula C23H34N7O17P3S, charge -4; SMILES CC(=O)SCCNC(=O)CCNC(=O)[C@H](O)C(C)(C)COP(=O)([O-])OP(=O)([O-])OC[C@H]1O[C@@H](n2cnc3c(N)ncnc32)[C@H](O)[C@@H]1OP(=O)([O-])[O-]
Reaction SMILES (left to right): CCCCCC/C=C\CC(=O)CC(=O)SCCNC(=O)CCNC(=O)[C@H](O)C(C)(C)COP(=O)([O-])OP(=O)([O-])OC[C@H]1O[C@@H](N2C=NC3=C2N=CN=C3N)[C@H](O)[C@@H]1OP(=O)([O-])[O-].CC(C)(COP(=O)([O-])OP(=O)([O-])OC[C@H]1O[C@@H](N2C=NC3=C2N=CN=C3N)[C@H](O)[C@@H]1OP(=O)([O-])[O-])[C@@H](O)C(=O)NCCC(=O)NCCS>>CCCCCC/C=C\CC(=O)SCCNC(=O)CCNC(=O)[C@H](O)C(C)(C)COP(=O)([O-])OP(=O)([O-])OC[C@H]1O[C@@H](N2C=NC3=C2N=CN=C3N)[C@H](O)[C@@H]1OP(=O)([O-])[O-].CC(=O)SCCNC(=O)CCNC(=O)[C@H](O)C(C)(C)COP(=O)([O-])OP(=O)([O-])OC[C@H]1O[C@@H](N2C=NC3=C2N=CN=C3N)[C@H](O)[C@@H]1OP(=O)([O-])[O-]
Status: preliminary, chemically balanced.

Enzymes curated in Swiss-Prot (6 proteins, 6 organisms):
- Bos taurus (Bovine): HADHB, Trifunctional enzyme subunit beta, mitochondrial (O46629; physiological direction left-to-right; by similarity)
- Homo sapiens (Human): HADHB, Trifunctional enzyme subunit beta, mitochondrial (P55084; physiological direction left-to-right; curator inference; PMID:1550553, PMID:38372965)
- Macaca fascicularis (Crab-eating macaque) (Cynomolgus monkey): HADHB, Trifunctional enzyme subunit beta, mitochondrial (Q8HXX4; physiological direction left-to-right; by similarity)
- Mus musculus (Mouse): Hadhb, Trifunctional enzyme subunit beta, mitochondrial (Q99JY0; physiological direction left-to-right; by similarity)
- Pan troglodytes (Chimpanzee): HADHB, Trifunctional enzyme subunit beta, mitochondrial (Q5R1W7; physiological direction left-to-right; by similarity)
- Rattus norvegicus (Rat): Hadhb, Trifunctional enzyme subunit beta, mitochondrial (Q60587; physiological direction left-to-right; by similarity)

Literature: PMID:26474213

These participants make up RHEA:83007: 3-oxo-(5Z)-dodecenoyl-CoA + CoA = (3Z)-decenoyl-CoA + acetyl-CoA
Gene Ontology function: GO:0003988 acetyl-CoA C-acyltransferase activity
Comment: Inferred from experimental evidence in parent RHEA:78903.
Specific form of: a medium-chain fatty acyl-CoA + acetyl-CoA = a medium-chain 3-oxoacyl-CoA + CoA (RHEA:78903)
